# Left Atrial Isomerism
Organism: Homo sapiens
Source: DisGeNet, disease

Members (5):
- ACVR2B, CRIPTO, GDF1, LEFTY2, MMP21